T-box(Phe) regulon
Lactobacillus fermentum IFO 3956, RegPrecise 3

Biological process: Amino acid metabolism
Effector: Phe-tRNA
Regulator family: RF00230
Regulog: T-box(Phe) - Lactobacillaceae
Regulator type: RNA regulatory element
Size: 2 genes in 1 operons
Method: comparative genomics reconstruction; positions are relative to the first gene's start codon

Regulated operons:
Operon pheS-pheT
  Element: TAAAAAGACAGTGAT... at -246 (score 100.6)
  pheS (LAF_1289): Phenylalanyl-tRNA synthetase alpha chain (EC 6.1.1.20)
  pheT (LAF_1288): Phenylalanyl-tRNA synthetase beta chain (EC 6.1.1.20)
